A compound

## Properties
Formula: C18H13N3O
Exact mass: 287.1059
Mol weight: 287.31

## Classification
Phytochemical compounds > Alkaloids > Alkaloids derived from tryptophan and anthranilic acid > Quinazoline alkaloids

The compound described above: Rutaecarpine
KEGG compound C09238
Also called: Rutecarpine

## Cross-references
CAS: 84-26-4
PubChem: 11429
ChEBI: 8922
KNApSAcK: C00001766
NIKKAJI: J4.894A
